Type: peptide

Targets:
- LGR4 [LGR4] (agonist, full agonist, non-selective; pEC50 10.7; human; PMID 21693646)
- LGR4 [LGR4] (agonist, full agonist, non-selective; pKd 8.7; human; PMID 21909076)
- LGR5 [LGR5] (agonist, full agonist, non-selective; pEC50 11.0; human; PMID 21693646)
- LGR6 [LGR6] (agonist, non-selective; human; PMID 21727895, 21693646)

Ligand: R-spondin-3